Organism: Desulfovibrionales
Source: RegPrecise 3
Regulator type: RNA regulatory element
Genomes: Desulfovibrio desulfuricans G20 (1 genes); Desulfohalobium retbaense DSM 5692 (2 genes); Desulfovibrio magneticus RS-1 (3 genes)

Regulated gene orthologs, most conserved first:
- COG2204 (Two component, sigma54 specific, transcriptional regulator, Fis family): 1 of 3 genomes (Dde_0820)
- mcp2 (Methyl-accepting chemotaxis sensory transducer): 1 of 3 genomes (Dret_0342)
- mcp (Methyl-accepting chemotaxis protein): 1 of 3 genomes (DMR_38310)

Regulog: GEMM_RNA_motif - Desulfovibrionales
Biological process: Second messenger response
Effector: Cyclic diguanylate
Regulator family: RF01051
